# N6AMT1-TRM112 methyltransferase complex
Type: complex
Organism: Homo sapiens
Identifier: SIGNOR-C661
Members: N6AMT1, TRMT112

Targets:
- N6AMT1-TRM112 methyltransferase complex (complex) up-regulates Protein_methylation (phenotype) (indirect). PMID 34948388